Glycolysis in Vibrio sp. (strain ANT-300)

Class: Carbohydrate degradation

Sub-pathway: D-glyceraldehyde 3-phosphate from glycerone phosphate
Step 1 of 1: Triosephosphate isomerase, gene tpiA, UniProt Q56738, EC 5.3.1.1
  D-glyceraldehyde 3-phosphate = dihydroxyacetone phosphate [RHEA:18585]
  Location: Cytoplasm
  Function: Involved in the gluconeogenesis. Catalyzes stereospecifically the conversion of dihydroxyacetone phosphate (DHAP) to D-glyceraldehyde-3-phosphate (G3P).
  Evidence for the pathway: by sequence model
